MNXR116674: 6-hydroxymelatonin sulfotransferase

Reaction: adenosine 3',5'-bisphosphate (MNXM1103458) + 6-sulfatoxymelatonin (MNXM15003) = 3'-phosphoadenylyl sulfate (MNXM1104555) + 6-hydroxymelatonin (MNXM730977)
Mass and charge balanced.
Compounds:
- adenosine 3',5'-bisphosphate (MNXM1103458; chebi:58343), C10H11N5O10P2, charge -4, SMILES NC1=NC=NC2=C1N=CN2[C@@H]1O[C@H](COP(=O)([O-])[O-])[C@@H](OP(=O)([O-])[O-])[C@H]1O
- 6-sulfatoxymelatonin (MNXM15003; chebi:185936), C13H16N2O6S, charge 0, SMILES COC1=CC2=C(C=C1OS(=O)(=O)O)NC=C2CCNC(C)=O
- 3'-phosphoadenylyl sulfate (MNXM1104555; chebi:58339), C10H11N5O13P2S, charge -4, SMILES NC1=NC=NC2=C1N=CN2[C@@H]1O[C@H](COP(=O)([O-])OS(=O)(=O)[O-])[C@@H](OP(=O)([O-])[O-])[C@H]1O
- 6-hydroxymelatonin (MNXM730977; chebi:2198), C13H16N2O3, charge 0, SMILES COC1=CC2=C(C=C1O)NC=C2CCNC(C)=O
EC numbers: 2.8.2.1 (aryl sulfotransferase)

The same reaction in each source database:
- MetaCyc RXN-11058: 6-hydroxymelatonin + 3'-phosphoadenylyl-sulfate => 6-sulfatoxymelatonin + adenosine 3',5'-bisphosphate + H+
- ModelSEED rxn21359 (6-hydroxymelatonin sulfotransferase; RXN-11058.c): 3-phosphoadenylylsulfate + 6-Hydroxymelatonin = Adenosine 3-5-bisphosphate + H+ + 6-hydroxymelatonin sulfate ester
